iGb4-Cer
KEGG glycan G00392
Also called: iso-Gb4-Cer; (Gal)2 (GalNAc)1 (Glc)1 (Cer)1

Properties
  Mass: 689.6 (Cer)
  Composition: (Gal)2 (GalNAc)1 (Glc)1 (Cer)1

Pathways
  Glycosphingolipid biosynthesis - globo and isoglobo series (map00603)
  Metabolic pathways (map01100)

Classification
  Lipids > SP  Sphingolipids > SP05 Neutral glycosphingolipids > SP0506 Galalpha1-3Galbeta1-4Glc- (Isoglobo series)

Comment
  Same as: C13925
